MNXR198911: Choline sulfate ABC transporter

Reaction: Choline sulfate (MNXM1364531) [side 1] + H(+) (MNXM1) [side 1] + ADP (MNXM40333) [side 1] + phosphate (MNXM9) [side 1] = Choline sulfate (MNXM1364531) [side 2] + ATP (MNXM3) [side 1] + H2O (WATER) [side 1]
Mass and charge balanced. Transport between compartments.
Compounds:
- Choline sulfate (MNXM1364531; biggM:chols)
- H(+) (MNXM1; mnx:PROTON), H, charge 1, SMILES [H+]
- ADP (MNXM40333; chebi:456216), C10H12N5O10P2, charge -3, SMILES NC1=NC=NC2=C1N=CN2[C@@H]1O[C@H](COP(=O)([O-])OP(=O)([O-])[O-])[C@@H](O)[C@H]1O
- phosphate (MNXM9; chebi:43474), HO4P, charge -2, SMILES [H]OP(=O)([O-])[O-]
- ATP (MNXM3; chebi:30616), C10H12N5O13P3, charge -4, SMILES NC1=NC=NC2=C1N=CN2[C@@H]1O[C@H](COP(=O)([O-])OP(=O)([O-])OP(=O)([O-])[O-])[C@@H](O)[C@H]1O
- H2O (WATER; mnx:WATER), H2O, charge 0, SMILES [H]O[H]

The same reaction in each source database:
- BiGG CHOLSabc (Choline sulfate ABC transporter): ADP C10H12N5O10P2 [cytosol] + H+ [cytosol] + Phosphate [cytosol] + Choline sulfate [cytosol] = ATP C10H12N5O13P3 [cytosol] + H2O H2O [cytosol] + Choline sulfate [periplasm]
- BiGG CHOLSabc_1 (Choline sulfate transport in via ABC system): ADP C10H12N5O10P2 [cytosol] + H+ [cytosol] + Phosphate [cytosol] + Choline sulfate [cytosol] = ATP C10H12N5O13P3 [cytosol] + H2O H2O [cytosol] + Choline sulfate [extracellular]
